Reaction: an alpha-Kdo-(2->4)-alpha-Kdo-(2->6)-lipid A + di-trans,octa-cis-undecaprenyl diphosphate = di-trans,octa-cis-undecaprenyl phosphate + an alpha-D-Kdo-(2->4)-alpha-D-Kdo-(2->6)-lipid A 1-diphosphate
Mass and charge balanced.

The same reaction in each source database:
- Rhea: an alpha-Kdo-(2->4)-alpha-Kdo-(2->6)-lipid A + di-trans,octa-cis-undecaprenyl diphosphate = an alpha-D-Kdo-(2->4)-alpha-D-Kdo-(2->6)-lipid A 1-diphosphate + di-trans,octa-cis-undecaprenyl phosphate

Names: Kdo2-lipid A phosphotransferase
EC numbers: 2.7.4.29 (Kdo2-lipid A phosphotransferase)
Source identifiers: Rhea 74291
MetaNetX MNXR202075
